anhydrotetrodotoxin
Mus musculus, Comparative Toxicogenomics Database, MeSH C047739

Anhydrotetrodotoxin results in decreased activity of protein:
- Scn8a (PMID 17522141)
